C-X-C motif chemokine 12
KEGG ortholog K10031
Symbol: CXCL12

## Pathways
Cytokine-cytokine receptor interaction (map04060)
Viral protein interaction with cytokine and cytokine receptor (map04061)
Chemokine signaling pathway (map04062)
NF-kappa B signaling pathway (map04064)
Axon guidance (map04360)
Leukocyte transendothelial migration (map04670)
Intestinal immune network for IgA production (map04672)
Regulation of actin cytoskeleton (map04810)
Human cytomegalovirus infection (map05163)
Pathways in cancer (map05200)
Rheumatoid arthritis (map05323)

## Diseases
HIV infection (H01563)

## Functional classification
KEGG Orthology (KO) > Brite Hierarchies > Protein families: signaling and cellular processes > Cytokines and neuropeptides
KEGG Orthology (KO) > Brite Hierarchies > Protein families: signaling and cellular processes > Glycosaminoglycan binding proteins
Cytokines and neuropeptides > Cytokines > Chemokines
Glycosaminoglycan binding proteins > Heparan sulfate / Heparin > Chemokines

## Genes in model organisms
Homo sapiens (human): CXCL12
Mus musculus (house mouse): Cxcl12
Rattus norvegicus (rat): Cxcl12
Danio rerio (zebrafish): cxcl12a, cxcl12b

## References
Shirozu M et al. Structure and chromosomal localization of the human stromal cell-derived factor 1 (SDF1) gene. Genomics 28:495-500 (1995) PMID:7490086
